Organism: Mus musculus

Receptors in cell-cell communication lists:
Agrn (Agrin): listed by Baccin 2020; most lists have ligand and receptor the other way round; membrane ligand; curators' verdict: not expressed

Ligand: Lrp4
Protein name: Low-density lipoprotein receptor-related protein 4